Med23 (MGI:MGI:1917458)
GO-CAM causal activity model. Organism: Mus musculus.

Annotated activities:
- Med23 acts causally upstream of or within regulation of DNA-templated transcription [sequence orthology: GO_REF:0000008]
- Med23 acts causally upstream of or within positive regulation of T cell extravasation [mutant phenotype: PMID 25054639]
- Med23 acts causally upstream of or within positive regulation of gene expression [mutant phenotype: PMID 25054639]
Other statements:
- Med23 (part of mediator complex) [direct assay: PMID 15340084]
- Med23 (part of mediator complex) [direct assay: PMID 20508642]
- Med23 (part of transcription regulator complex) [sequence orthology: GO_REF:0000008]